MNXR131254: beta-glucosidase

Reaction: beta-D-glucose (MNXM1364060) + Daidzein-7-malonide (MNXM167596) = Daidzein 7-malonyl-beta-D-glucopyranoside (MNXM167595) + H2O (WATER)
Not balanced or not checked.
EC numbers: 3.2.1.21 (beta-glucosidase)

The same reaction in each source database:
- SABIO-RK 12350: H2O + Daidzein 7-malonyl-beta-D-glucopyranoside = beta-D-Glucose + Daidzein-7-malonide
